Mimiviridae putative ATP-dependent RNA helicase
KEGG ortholog K26907

Functional classification:
* KEGG Orthology (KO) > Not Included in Pathway or Brite > Unclassified: genetic information processing > Viral proteins
